Data on one enzyme class from the literature (BRENDA) (part 2 of 2)
Reaction: primary alcohol + acceptor = aldehyde + reduced acceptor
Substrates and products in Rhodoblastus acidophilus: 1-hexanol + acceptor -> n-hexanal + reduced acceptor [Yasuda 1996]; 1-octanol + acceptor -> n-octanal + reduced acceptor [Yasuda 1996]; 2-hexanol + acceptor -> 2-hexanone + reduced acceptor [Yasuda 1996]; 2-octanol + acceptor -> 2-octanone + reduced acceptor [Yasuda 1996]; ethanol + acceptor -> acetaldehyde + reduced acceptor [Yasuda 1996]; glycidol + acceptor -> 2,3-epoxypropion aldehyde + reduced acceptor [Yasuda 1996]; PEG-1000 + acceptor -> ? [Yasuda 1996]; PEG-400 + acceptor -> ? [Yasuda 1996]; PEG-4000 + acceptor -> ? [Yasuda 1996]; PEG-6000 + acceptor -> ? [Yasuda 1996]; polyethylene glycol + acceptor -> ? [Yasuda 1996]; primary alcohol + acceptor -> aldehyde + reduced acceptor [Yasuda 1996]; solketal + acceptor -> 2,2-dimethyl-1,3-dioxolane-4-carboxaldehyde + reduced acceptor [Yasuda 1996]; tetraethylene glycol + acceptor -> tetraethylene glycol aldehyde + reduced acceptor [Yasuda 1996]
Cofactors in Rhodoblastus acidophilus: heme c (1 mol per mol of enzyme) [Yasuda 1996]; pyrroloquinoline quinone (1 mol per mol of enzyme) [Yasuda 1996]
Subunits in Rhodoblastus acidophilus: monomer (1 * 72000, SDS-PAGE) [Yasuda 1996]
Molecular weight in Rhodoblastus acidophilus: 72000 Da (gel filtration) [Yasuda 1996]
Substrates and products in Sphingopyxis macrogoltabida: PEG-4000 + acceptor -> ? (enzyme is constitutively expressed) [Tani 2007]; PEG-4000 + acceptor -> ? (can not grow on PEG-6000) [Tani 2007]
Cloning in Sphingopyxis macrogoltabida: expression in Escherichia coli for sequencing, gene is located a large plasmid, PEG genes have evolved in a plasmid-mediated manner [Tani 2007]
Application in Sphingopyxis macrogoltabida: industry (microbiological degradation appears to be the only means to decompose this group of polymers) [Tani 2007]
Substrates and products in Rhodoblastus acidophilus M402: ethanol + acceptor -> acetaldehyde + reduced acceptor [Yasuda 1996]; glycidol + acceptor -> 2,3-epoxypropion aldehyde + reduced acceptor [Yasuda 1996]; primary alcohol + acceptor -> aldehyde + reduced acceptor [Yasuda 1996]; solketal + acceptor -> 2,2-dimethyl-1,3-dioxolane-4-carboxaldehyde + reduced acceptor [Yasuda 1996]
Substrates and products in Sphingopyxis macrogoltabida 103 / Sphingopyxis macrogoltabida 203: PEG-4000 + acceptor -> ? (enzyme is constitutively expressed) [Tani 2007]; PEG-4000 + acceptor -> ? (can not grow on PEG-6000) [Tani 2007]

Enzyme: EC 1.1.99.20: alkan-1-ol dehydrogenase (acceptor).
Protein in Rhodoblastus acidophilus: studied in [Yasuda 1996]
Protein in Sphingopyxis macrogoltabida: studied in [Hu 2007, Tani 2007]
Names used in Sphingopyxis macrogoltabida: PEG-DH [Hu 2007]; polyethylene glycol dehydrogenase [Hu 2007]; alkan-1-ol dehydrogenase [Tani 2007]; alkan-1-ol:acceptor oxidoreductase [Tani 2007]; polyethylene glycol dehydrogenase (PEG-DH) [Tani 2007]
Protein in Rhodoblastus acidophilus M402: studied in [Yasuda 1996]
Protein in Sphingopyxis macrogoltabida 103 / Sphingopyxis macrogoltabida 203: studied in [Tani 2007]

References:
[Yasuda 1996] Yasuda, M.; Cherepanov, A.; Duine, J.A. Polyethylene glycol dehydrogenase activity of Rhodopseudomonas acidophila derives from a type I quinohemoprotein alcohol dehydrogenase (1996), FEMS Microbiol. Lett., 138, 23-28.
[Hu 2007] Hu, X.; Fukutani, A.; Liu, X.; Kimbara, K.; Kawai, F. Isolation of bacteria able to grow on both polyethylene glycol (PEG) and polypropylene glycol (PPG) and their PEG/PPG dehydrogenases (2007), Appl. Microbiol. Biotechnol., 73, 1407-1413.
[Tani 2007] Tani, A.; Charoenpanich, J.; Mori, T.; Takeichi, M.; Kimbara, K.; Kawai, F. Structure and conservation of a polyethylene glycol-degradative operon in sphingomonads (2007), Microbiology, 153, 338-346.